Fatty acid beta-oxidation in Aliivibrio fischeri (strain ATCC 700601 / ES114) (Vibrio fischeri)

Class: Lipid metabolism

Member: 3-ketoacyl-CoA thiolase, gene fadA (VF_0024), UniProt Q5E8X7, EC 2.3.1.16
  an acyl-CoA + acetyl-CoA = a 3-oxoacyl-CoA + CoA [RHEA:21564]
  Location: Cytoplasm
  Function: Catalyzes the final step of fatty acid oxidation in which acetyl-CoA is released and the CoA ester of a fatty acid two carbons shorter is formed.
  Evidence for the pathway: by sequence model
Member: Fatty acid oxidation complex subunit alpha, gene fadB (VF_0025), UniProt Q5E8X6, EC 4.2.1.17, 5.1.2.3, 5.3.3.8, 1.1.1.35
  a (3S)-3-hydroxyacyl-CoA + NAD(+) = a 3-oxoacyl-CoA + NADH + H(+) [RHEA:22432]
  a (3S)-3-hydroxyacyl-CoA = a (2E)-enoyl-CoA + H2O [RHEA:16105]
  a 4-saturated-(3S)-3-hydroxyacyl-CoA = a (3E)-enoyl-CoA + H2O [RHEA:20724]
  (3S)-3-hydroxybutanoyl-CoA = (3R)-3-hydroxybutanoyl-CoA [RHEA:21760]
  a (3Z)-enoyl-CoA = a 4-saturated (2E)-enoyl-CoA [RHEA:45900]
  a (3E)-enoyl-CoA = a 4-saturated (2E)-enoyl-CoA [RHEA:45228]
  Evidence for the pathway: by sequence model
Member: 3-ketoacyl-CoA thiolase, gene fadI (VF_1811), UniProt Q5E3U0, EC 2.3.1.16
  an acyl-CoA + acetyl-CoA = a 3-oxoacyl-CoA + CoA [RHEA:21564]
  Location: Cytoplasm
  Evidence for the pathway: by sequence model
Member: Fatty acid oxidation complex subunit alpha, gene fadJ (VF_1810), UniProt Q5E3U1, EC 4.2.1.17, 5.1.2.3, 1.1.1.35
  a (3S)-3-hydroxyacyl-CoA = a (2E)-enoyl-CoA + H2O [RHEA:16105]
  a 4-saturated-(3S)-3-hydroxyacyl-CoA = a (3E)-enoyl-CoA + H2O [RHEA:20724]
  a (3S)-3-hydroxyacyl-CoA + NAD(+) = a 3-oxoacyl-CoA + NADH + H(+) [RHEA:22432]
  (3S)-3-hydroxybutanoyl-CoA = (3R)-3-hydroxybutanoyl-CoA [RHEA:21760]
  Location: Cytoplasm
  Evidence for the pathway: by sequence model
